Condensin II complex
Organism: Mus musculus
Complex Portal accession: CPX-986
Assembly: Heteropentamer

Involved in chromosome condensation and segregation, both in meiosis and mitosis. Assembles in alternating pattern with Condensin I (CPX-980) complex along metaphase chromosomes with fully resolved sister chromatids. Also affects nuclear architecture and chromosome stability during interphase. Defects in Condensin complexes lead to anaphase bridges and apoptosis. In meiosis, only stably associates with chromosomes after anaphase I.

Properties: The structural subunits Smc2 and Smc4 are common to both Condensin complexes and interact with the chromosomes. They are long proteins containing a flexible hinge in their center that allows their N- and C- termini to interact and form a head domain. The hinge domains of both subunits interact constitutionally while the head domains interact in an ATP-dependent manner. The 3 regulatory subunits are specific to Condensin I and II and bind the SMC subunits at their head domains via the Ncaph or Ncaph2 subunits, respectively. This interaction is ATP-independent.

Gene Ontology: ATP binding (GO:0005524); ATPase activity (GO:0016887); condensed nuclear chromosome (GO:0000794); condensin complex (GO:0000796); positive regulation of chromosome segregation (GO:0051984); positive regulation of chromosome condensation (GO:1905821); positive regulation of chromosome separation (GO:1905820)

Components:
- Ncapg2 (Condensin-2 complex subunit G2, UniProt Q6DFV1), 1 copy
- Ncapd3 (Condensin-2 complex subunit D3, UniProt Q6ZQK0), 1 copy
- Ncaph2 (Condensin-2 complex subunit H2, UniProt Q8BSP2), 1 copy
- Smc4 (Structural maintenance of chromosomes protein 4, UniProt Q8CG47), 1 copy
- Smc2 (Structural maintenance of chromosomes protein 2, UniProt Q8CG48), 1 copy

PDB structures: 3l51
Evidence: biological system reconstruction evidence based on inference from background scientific knowledge used in manual assertion (ECO:0005547)
References: PMID 25474630, PMID 17268547, PMID 21795393, PMID 15823530